Glycerophospholipid metabolism in Bradyrhizobium sp. (strain BTAi1 / ATCC BAA-1182)

Class: Membrane lipid metabolism

Member: Glycerol-3-phosphate dehydrogenase [NAD(P)+], gene gpsA (BBta_0290), UniProt A5E8T9, EC 1.1.1.94
  dihydroxyacetone phosphate + NADH + H(+) => sn-glycerol 3-phosphate + NAD(+) [RHEA:11092]
  dihydroxyacetone phosphate + NADPH + H(+) => sn-glycerol 3-phosphate + NADP(+) [RHEA:11096]
  Location: Cytoplasm
  Function: Catalyzes the reduction of the glycolytic intermediate dihydroxyacetone phosphate (DHAP) to sn-glycerol 3-phosphate (G3P), the key precursor for phospholipid synthesis.
  Evidence for the pathway: by sequence model
